Protein–Protein Interaction (PPI) Network and Enrichment Analysis
Lower cytoplasmic expression of DDIT4 is associated with poor prognosis in gastric cancer patients. Masoumeh Dehghan Manshadi, et al. Discov Oncol. 2025 Dec;16(NA). PMC11929655, F3

Protein–Protein Interaction (PPI) Network and Enrichment Analysis. A PPI network for the DDIT4 protein was constructed using the StringApp plug-in within Cytoscape software, employing a confidence score threshold of ≥ 0.4. B Enrichment analysis of molecular functions, biological processes, and KEGG pathways was conducted for all genes within the PPI network using the ClueGO plugin in Cytoscape

Text mining of the figure suggests these Homo sapiens genes: TSC2, YWHAZ, TP53, SFN, TSC1, TP63, YWHAH, YWHAG, TXNIP
